A biochemical reaction

[Equation]
1-Phosphatidyl-D-myo-inositol <=> D-myo-Inositol 1,2-cyclic phosphate + 1,2-Diacyl-sn-glycerol

[Compounds]
1,2-Diacyl-sn-glycerol (C00641, C5H6O5R2)
1-Phosphatidyl-D-myo-inositol (C01194, C11H17O13PR2)
D-myo-Inositol 1,2-cyclic phosphate (C04299, C6H11O8P)

[Substrate-product pairs]
1,2-Diacyl-sn-glycerol / 1-Phosphatidyl-D-myo-inositol (RC00017)
1-Phosphatidyl-D-myo-inositol / D-myo-Inositol 1,2-cyclic phosphate (RC00915)

The reaction described above: 1-phosphatidyl-D-myo-inositol inositolphosphohydrolase (cyclic-phosphate-forming)
KEGG reaction R03364

[Enzymes]
phosphatidylinositol diacylglycerol-lyase (EC 4.6.1.13)

[Cross-references]
RHEA: 17096
